MNXR118757: tRNA(Phe) {7-[3-amino-3-(methoxycarbonyl)propyl]wyosine(37)-N}-methoxycarbonyltransferase

Reaction: S-adenosyl-L-homocysteine (MNXM1102167) + 2-hydroxy-wybutosine37 in tRNAPhe (MNXM148624) + 2 H(+) (MNXM1) = S-adenosyl-L-methionine (MNXM1363767) + CO2 (MNXM13) + 7-[4-methoxy-(2-hydroxy-3-amino-3-carboxypropyl)]-wyosine37 in tRNAPhe (MNXM147878)
Mass and charge balanced.
Compounds:
- S-adenosyl-L-homocysteine (MNXM1102167; chebi:57856), C14H20N6O5S, charge 0, SMILES NC1=NC=NC2=C1N=CN2[C@@H]1O[C@H](CSCC[C@H]([NH3+])C(=O)[O-])[C@@H](O)[C@H]1O
- 2-hydroxy-wybutosine37 in tRNAPhe (MNXM148624; metacycM:OHyW-tRNAPhe), C21H26N6O16P2*2, charge -2, SMILES [*]OP(=O)([O-])OC[C@H]1O[C@@H](N2C=NC3=C2N(C)C2=NC(C)=C(CC(O)[C@H](NC(=O)OC)C(=O)OC)N2C3=O)[C@H](O)[C@@H]1OP(=O)([O-])O[*]
- H(+) (MNXM1; mnx:PROTON), H, charge 1, SMILES [H+]
- S-adenosyl-L-methionine (MNXM1363767; chebi:59789), C15H23N6O5S, charge 1, SMILES C[S+](CC[C@H]([NH3+])C(=O)[O-])C[C@H]1O[C@@H](N2C=NC3=C2N=CN=C3N)[C@H](O)[C@@H]1O
- CO2 (MNXM13; chebi:16526), CO2, charge 0, SMILES O=C=O
- 7-[4-methoxy-(2-hydroxy-3-amino-3-carboxypropyl)]-wyosine37 in tRNAPhe (MNXM147878; metacycM:OHyW-58-tRNAPhe), C19H25N6O14P2*2, charge -1, SMILES [*]OP(=O)([O-])OC[C@H]1O[C@@H](N2C=NC3=C2N(C)C2=NC(C)=C(CC(O)[C@H]([NH3+])C(=O)OC)N2C3=O)[C@H](O)[C@@H]1OP(=O)([O-])O[*]
EC numbers: 2.3.1.231 (tRNA(Phe) {7-[3-amino-3-(methoxycarbonyl)propyl]wyosine(37)-N}-methoxycarbonyltransferase)

The same reaction in each source database:
- MetaCyc RXN-14540: S-adenosyl-L-methionine + 7-[4-methoxy-(2-hydroxy-3-amino-3-carboxypropyl)]-wyosine37 in tRNAPhe + CO2 => 2-hydroxy-wybutosine37 in tRNAPhe + S-adenosyl-L-homocysteine + 2 H+
- ModelSEED rxn40742: CO2 + S-Adenosyl-L-methionine + OHyW-58-tRNAPhe = S-Adenosyl-homocysteine + 2 H+ + OHyW-tRNAPhe
